# CDPglycerol phosphoglycerohydrolase
KEGG reaction R00855

Equation
CDP-glycerol + H2O <=> CMP + sn-Glycerol 3-phosphate

Compounds
* H2O (C00001, H2O)
* CMP (C00055, C9H14N3O8P)
* sn-Glycerol 3-phosphate (C00093, C3H9O6P)
* CDP-glycerol (C00513, C12H21N3O13P2)

Substrate-product pairs
* CMP / CDP-glycerol (RC00002)
* sn-Glycerol 3-phosphate / CDP-glycerol (RC00002)

Pathways
* Glycerophospholipid metabolism (map00564)

Enzymes
* CDP-glycerol diphosphatase (EC 3.6.1.16)

Orthologs
* manganese-dependent ADP-ribose/CDP-alcohol diphosphatase (ADPRM, K01517): human ADPRM; Arabidopsis AT4G24730

Cross-references
* RHEA: 21695
